MNXR204119: reaction in the MetaNetX namespace

Reaction: PMF [side 1] + acetaminophen O-beta-D-glucosiduronic acid [side 1] = PMF [side 2] + acetaminophen O-beta-D-glucosiduronic acid [side 2]
Mass and charge balanced. Transport between compartments.
Compounds:
- PMF (MNXM01; mnx:PMF), H, charge 1, SMILES [H+]
- acetaminophen O-beta-D-glucosiduronic acid (MNXM490961; chebi:32636), C14H17NO8, charge 0, SMILES CC(=O)NC1=CC=C(O[C@@H]2O[C@H](C(=O)O)[C@@H](O)[C@H](O)[C@H]2O)C=C1

The same reaction in each source database:
- VMH ACMPGLUt2: h [extracellular] + Acetaminophen glucuronide [extracellular] => h [cytosol] + Acetaminophen glucuronide [cytosol]
- VMH ACMPGLUt2pp: h [periplasm] + Acetaminophen glucuronide [periplasm] => h [cytosol] + Acetaminophen glucuronide [cytosol]
